sep00520 in Staphylococcus epidermidis ATCC 12228
Subsystem of Genome-scale metabolic model of Staphylococcus epidermidis ATCC 12228 (BioModels MODEL2012220002), a genome-scale metabolic model of Staphylococcus epidermidis ATCC 12228. It holds 18 reactions and 21 genes.

- Phosphoenolpyruvate [cytosol] + N-Acetyl-D-glucosamine [extracellular space] → N-Acetyl-D-glucosamine 6-phosphate [cytosol] + Pyruvate [cytosol]. N-Acetyl-D-glucosamine transport via PEP:Pyr PTS, encoded by NP_764958.1 or (NP_764336.1 and NP_764337.1).
- N-Acetyl-D-glucosamine 6-phosphate + H2O → Acetate + D-Glucosamine 6-phosphate in the cytosol. N-acetylglucosamine-6-phosphate deacetylase (EC 3.5.1.25), encoded by NP_764028.1.
- D-Glucosamine 6-phosphate + H2O → D-Fructose 6-phosphate + Ammonium in the cytosol. Glucosamine-6-phosphate deaminase (EC 3.5.99.6), encoded by NP_763895.1.
- D-Fructose 6-phosphate + L-Glutamine → D-Glucosamine 6-phosphate + L-Glutamate in the cytosol. Glutamine-fructose-6-phosphate transaminase (EC 2.6.1.16), encoded by NP_765306.1.
- D-Glucosamine 1-phosphate ⇌ D-Glucosamine 6-phosphate in the cytosol. Phosphoglucosamine mutase (EC 5.4.2.10), encoded by NP_765307.1.
- D-Mannose 6-phosphate ⇌ D-Fructose 6-phosphate in the cytosol. Mannose-6-phosphate isomerase (EC 5.3.1.8), encoded by NP_765298.1 or NP_765784.1.
- D-Glucose 6-phosphate ⇌ D-Fructose 6-phosphate in the cytosol. Glucose-6-phosphate isomerase (EC 5.3.1.9), encoded by NP_764213.1.
- N-acetylmuramate 6-phosphate + H2O → N-Acetyl-D-glucosamine 6-phosphate + D-Lactate in the cytosol. N-acetylmuramate 6-phosphate hydrolase (EC 4.2.1.126), encoded by NP_765444.1.
- Acetyl-CoA + D-Glucosamine 1-phosphate → N-Acetyl-D-glucosamine 1-phosphate + Coenzyme A + H+ in the cytosol. Glucosamine-1-phosphate N-acetyltransferase (EC 2.3.1.157, 2.3.1.4), encoded by NP_765839.1.
- N-Acetyl-D-glucosamine 1-phosphate + H+ + UTP → Diphosphate + UDP-N-acetyl-D-glucosamine in the cytosol. UDP-N-acetylglucosamine diphosphorylase (EC 2.7.7.23), encoded by NP_765316.1 or NP_765839.1.
- Phosphoenolpyruvate + UDP-N-acetyl-D-glucosamine → Phosphate + UDP-N-acetyl-3-O-(1-carboxyvinyl)-D-glucosamine in the cytosol. UDP-N-acetylglucosamine 1-carboxyvinyltransferase (EC 2.5.1.7), encoded by NP_765253.1 or NP_765277.1.
- H+ + Nicotinamide adenine dinucleotide phosphate - reduced + UDP-N-acetyl-3-O-(1-carboxyvinyl)-D-glucosamine → Nicotinamide adenine dinucleotide phosphate + UDP-N-acetylmuramate in the cytosol. UDP-N-acetylenolpyruvoylglucosamine reductase (EC 1.3.1.98), encoded by NP_764075.1.
- N-Acetyl-D-glucosamine 1-phosphate + H+ + UTP → UDP-N-acetyl-D-galactosamine + Diphosphate in the cytosol. UDP N acetylglucosamine diphosphorylase (EC 2.7.7.23), encoded by NP_765839.1.
- Phosphoenolpyruvate [cytosol] + D-Glucose [extracellular space] → D-Glucose 6-phosphate [cytosol] + Pyruvate [cytosol]. D-glucose transport via PEP:Pyr PTS, encoded by (NP_764336.1 and NP_764337.1) or (NP_764670.1 and NP_765657.1).
- D-Glucose 1-phosphate ⇌ D-Glucose 6-phosphate in the cytosol. Phosphoglucomutase (EC 5.4.2.2, 5.4.2.5, 5.4.2.8), encoded by NP_765307.1.
- ATP + D-Glucose → ADP + D-Glucose 6-phosphate + H+ in the cytosol. Hexokinase (D-glucose:ATP) (EC 2.7.1.1, 2.7.1.2), encoded by NP_764788.1.
- ATP + D-Fructose → ADP + D-Fructose 6-phosphate + H+ in the cytosol. Hexokinase (D-fructose:ATP) (EC 2.7.1.1, 2.7.1.4), encoded by NP_765194.1.
- D-Mannose 1-phosphate ⇌ D-Mannose 6-phosphate in the cytosol. Phosphomannomutase (EC 5.4.2.8), encoded by NP_765597.1.